# EGFR (part 1 of 2)
Organism: Homo sapiens
Identifier: P00533
Protein name: Epidermal growth factor receptor

Regulation collected from pathway and interaction resources:
SRC (Proto-oncogene tyrosine-protein kinase Src) activates EGFR [BEL-Large-Corpus, BioGRID, CancerCellMap, Cui2007, HINT, HPRD, HPRD-phos, InnateDB, IntAct, KEGG, Kinexus, Li2012, Lit-BM-17, NCI-PID, NetPath, NetworKIN, PhosphoPoint, PhosphoSite, REACH, RLIMS-P, Reactome, SIGNOR, SPIKE, Sparser, Wang, iPTMnet, phosphoELM; PMID 10971656, 8845374, 10075741, 17284441, 20624308, 20935677, 21278788, 22227249, 22973453, 24658140, 25402006, 28065597, 7527393, 7797556, 11983694, 15951569, 16729043, 16799092, 17016520, 17389395, 18669648, 14963038, 31980649, 35512704, 15302935, 15618223, 15657067, 17081983, 17570479, 18083107, 10358079, 10777553, 17158602, 20333651, 21268077, 21573184, 23175185, 24189400, 19625610, 11756413, 11960379, 12063263, 12101233, 12397069, 12842895, 14512423, 14523024, 14530278, 14764607, 15282306, 15476828, 15548697, 15592458, 15615697, 15660394, 15708852, 15899872, 16037379, 16461772, 16505275, 16543144, 16843263, 16849545, 16862179, 16936701, 16943190, 17237269, 17523611, 17551925, 17561374, 17575160, 17646646, 17653080, 18180459, 18234969, 18271526, 18451158, 18460189, 18687633, 18707149, 19154417, 19305428, 19336574, 19690143, 19704002, 19836242, 19935697, 20071362, 20190765, 20215522, 20371672, 20407013, 20421302, 20562096, 20628053, 20926745, 21080693, 21399647, 21787862, 23246962, 23376850, 23636329, 24349301, 24797263, 24919575, 25159151, 25347738, 2543678, 25537504, 25573954, 25884760, 25958313, 26150526, 26290602, 26494466, 26936397, 27716204, 2803273, 28102297, 28759036, 31952541, 31978707, 33657368, 33706413, 33883672, 34088769, 34367939, 9777370, 11160627, 11250711, 11311660, 12648464, 12878163, 12915106, 14630916, 14750954, 15212693, 16167350, 16505146, 17043637, 17206861, 17897439, 17971399, 18295415, 18698032, 18957516, 19151764, 19254952, 19258037, 19275932, 19560222, 19840943, 20461251, 20802523, 20959142, 21822308, 21896743, 22148072, 22426783, 22430206, 22819701, 22927910, 22957061, 23066441, 23119029, 23119185, 23213056, 23349873, 23449029, 23642861, 23702846, 23873690, 23942551, 24335899, 25077442, 25301722, 25303742, 25356505, 25366117, 25505586, 25644759, 25748412, 25841779, 25955608, 26041671, 26079101, 26325669, 26551075, 26571308, 26648121, 26771606, 26849234, 27216189, 27495374, 27564112, 27713116, 28107185, 28178691, 28943431, 29036202, 29124875, 29285309, 29321659, 29641465, 29867020, 29885323, 29921831, 29933569, 30120256, 30926678, 31381610, 31428570, 31830556, 31920979, 31981897, 32545574, 32923966, 33374806, 34193161, 34407787, 34991250, 7488034, 9069259, 9990038, 16713569, 18789131, 19377510]
EGFR (Epidermal growth factor receptor) activates EGFR [BioGRID, CancerCellMap, DIP, HINT, HPRD, HPRD-phos, IntAct, Kinexus, Lit-BM-17, NetPath, PhosphoSite, SIGNOR, SPIKE, dbPTM, iPTMnet, phosphoELM; PMID 10347170, 1429858, 16777603, 19560417, 21775422, 22232519, 2732223, 2915986, 33325513, 6321473, 8057149, 9092812, 9538006, 2543678, 17148612, 18042729, 18427122, 20007378, 21482778, 23273428, 23636329, 11087732, 12297049, 12297050, 12620237, 12795333, 18046415, 18227510, 18275813, 19563760, 20029029, 20033049, 20346655, 20456371, 20837704, 20946980, 21278786, 21480528, 22579287, 22888144, 23374349, 23595626, 23794705, 24019492, 24077285, 24135280, 24353160, 25315821, 25453753, 25468994, 26124280, 26280531, 26903218, 27251290, 27626175, 27658254, 28291355, 28407693, 28456628, 28988771, 29568384, 31092401, 31749909, 32243152, 32931277, 33335671, 33632773, 34668706, 34846302, 35140400, 35378251, 35422503, 35486541, 35534503, 35838760, 36384036, 36423823, 36518696, 36781849, 36948698, 37197473, 38378740, 38396251, 38523074, 38770784, 7527393, 8665853, 8816440, 8870675, 9815748, 10635327, 11983694, 16729043, 16799092, 17016520, 17389395, 17426253, 18669648, 18691976, 18707149, 19651622, 20068231, 8845374, 9363897, 11114724, 11279102, 12009895, 12397069, 16274239, 8940083, 19650109, 20359299, 23436906, 31980649, 35512704, 38572507, 15302935, 15618223, 15901825, 17081983, 7680558, 14576349, 18271526, 19225046, 23956138, 23972990, 24797263, 10075741, 10233167, 10358079, 10362357, 10508618, 10558875, 10618391, 10938113, 11116146, 11533253, 11602604, 11843178, 12070153, 12534934, 12556561, 12577067, 12878187, 17991782, 1850098, 18602463, 18662999, 19509291, 19531499, 19625610, 19825976, 20032199, 7532293, 7673163, 7761838, 7805859, 9079622, 9544989, 9837959, 9843575, 10653583, 11723127, 12429640, 14560030, 1537335, 18413800, 19088432, 25232008, 31197039, 33952697, 34650910, 9020117, 16122376, 12648464, 3494473, 12873986, 15951569, 18083107, 19534553]
EGF (Pro-epidermal growth factor) activates EGFR [AlzPathway, BEL-Large-Corpus, BioGRID, CancerCellMap, CellCall, CellChatDB, CellPhoneDB, CellTalkDB, Cui2007, DIP, DLRP, EMBRACE, Fantom5, Guide2Pharma, HINT, HPMR, HPRD, ICELLNET, IntAct, KEGG, KEGG-MEDICUS, Kirouac2010, Lit-BM-17, NetPath, REACH, Ramilowski2015, SIGNOR, SPIKE, STRING, SignaLink3, Sparser, Wang, cellsignal.com, connectomeDB2020, iTALK, scConnect; PMID 18270696, 10788520, 12093292, 12297050, 12620237, 15620700, 16274239, 6289330, 26280537, 3494473, 10085134, 10970856, 11684674, 17697999, 18427122, 21822280, 8663535, 15837620, 15950906, 20837704, 21439278, 23597562, 25453753, 2790960, 28988771, 34846302, 35232398, 36781849, 8413296, 8420971, 9725626, 8639530, 25241761, 30083275, 9135143, 18271526, 19531499, 25080504, 11116185, 11728421, 12771140, 14568001, 15453638, 15708576, 15958209, 16729043, 16843263, 17081983, 17563729, 17575160, 17971399, 18253097, 18320059, 18762250, 19129184, 19135477, 19166869, 19168569, 19531623, 19766894, 19895983, 20813200, 20953304, 21107857, 21303971, 21311755, 21532939, 21649524, 21722395, 21858221, 22216880, 22231447, 22260327, 22388103, 22439932, 22703031, 22745586, 23027125, 23185569, 23262208, 23349873, 23527104, 23613900, 23912460, 23950932, 23951353, 24096486, 24244711, 24273605, 24582885, 24709886, 24967966, 25003232, 25158675, 25174397, 25301722, 25321192, 25860930, 26006730, 26079946, 26246598, 26456120, 26489763, 26568478, 26821125, 26921391, 26942872, 27387652, 27462018, 27463710, 27495374, 27564112, 28129778, 29617357, 30120256, 30197274, 30644388, 31178865, 31952541, 32217102, 32540611, 33096942, 33202923, 33788613, 34025398, 34748042, 34991250, 12648462, 17145710, 20458382, 10209155, 21071413, 23331499]
CBL (E3 ubiquitin-protein ligase CBL) activates (majority of sources) or inhibits EGFR [ACSN, BioGRID, CancerCellMap, Cui2007, HINT, HPRD, IntAct, LMPID, Lit-BM-17, NetPath, REACH, RLIMS-P, SIGNOR, SPIKE, SignaLink3, Wang; PMID 10514377, 17635922, 11239464, 12604776, 15383614, 15465819, 15735736, 16105874, 16923119, 16969069, 17545148, 17995934, 18255265, 18316398, 18319245, 19531499, 19578043, 19947936, 20562913, 21772844, 22394513, 22591401, 23158001, 23457600, 23897813, 25521828, 26177020, 27903975, 28198003, 28541302, 29629558, 31182136, 32714745, 32904620, 33323455, 34609770, 9121472, 8662998, 10428778, 10635327, 15657067, 15677445, 15962011, 16729043, 18273061, 20308550, 20877636, 22266821, 23799367, 27059931, 28791635, 31120930, 32114396, 33617900, 33627783, 36948698, 7478580, 7592693, 7657591, 10092522, 10799548, 11994282, 8798643, 9890970, 15737992, 10086340, 11370743, 11408594, 12061819, 12593795, 12734385, 12803489, 14505571, 14627991, 15107835, 15117950, 15159412, 15210722, 15282549, 15668240, 16246327, 16849543, 17182860, 17242169, 17486068, 17880946, 17971399, 18271526, 18508924, 19155296, 19225046, 19713535, 19836242, 20124286, 20940296, 22203672, 22833562, 22976291, 23153581, 23175185, 23418353, 23774213, 24714105, 24797263, 25140053, 25872741, 26055326, 7782294, 9130710, 9756944, 22239438, 23027125, 20332299, 16713569, 21071413, 23331499]
GRB2 (Growth factor receptor-bound protein 2) activates EGFR [Cui2007, DIP, DOMINO, ELM, HINT, HPRD, InnateDB, IntAct, LMPID, Lit-BM-17, NetPath, REACH, SIGNOR, SPIKE, Wang; PMID 1322798, 12577067, 16273093, 16729043, 7518560, 10229072, 11896612, 14679214, 15657067, 15782189, 15782196, 16799092, 19531499, 20473329, 21278786, 21278788, 21706016, 22973453, 23178716, 23799367, 24658140, 25402006, 27059931, 31585087, 31985874, 34591642, 36948698, 7510700, 7527043, 7650032, 8647858, 8662998, 8665853, 8887653, 8940013, 9020117, 11726515, 8810325, 31980649, 8491186, 10026169, 10085134, 10595738, 11370743, 11408594, 11960376, 17242169, 17971399, 18271526, 19289468, 19836242, 20124286, 21596750, 23956138, 24189400, 24797263, 7506413, 7592693, 8810340, 9050991, 9416834, 9886492, 17991782, 19509291, 9544989, 22761867, 11084343, 12648464, 16713569]
ERBB2 (Receptor tyrosine-protein kinase erbB-2) activates EGFR [BioGRID, Cui2007, HINT, HPRD, HPRD-phos, IntAct, KEGG, Lit-BM-17, NetPath, PhosphoSite, REACH, SIGNOR, SPIKE, Sparser, Wang, iPTMnet, phosphoELM; PMID 16207817, 21044682, 10572067, 11526509, 15657067, 16516204, 16843263, 17148612, 20471394, 21203579, 21278786, 23866081, 24189400, 25315821, 30898150, 36781849, 9461599, 10635327, 16799092, 17016520, 17389395, 18669648, 18691976, 9363897, 11500516, 11500850, 12354693, 1706616, 17426253, 19650109, 23436906, 24557338, 25241761, 11408594, 17307140, 17486068, 18803307, 19060928, 20211985, 10233167, 18687633, 23027125, 8816440, 12648464, 16713569]
ABL1 (Tyrosine-protein kinase ABL1) activates EGFR [BEL-Large-Corpus, BioGRID, DOMINO, HINT, HPRD, IntAct, Kinexus, Li2012, Lit-BM-17, PhosphoPoint, PhosphoSite, REACH, RLIMS-P, SIGNOR, SPIKE, Sparser, Wang, iPTMnet, phosphoELM; PMID 7678409, 16273093, 24658140, 25402006, 31980649, 15618223, 15901825, 10069801, 12631709, 1314835, 14760089, 15192046, 15329413, 18668345, 19915609, 2022651, 2022652, 24430869, 25073158, 25173817, 26079946, 28724430, 29880877, 32019812, 3263271, 33574089, 33707748, 33889303, 33947961, 34107301, 34290403, 34385595, 34469737, 34539858, 7506413, 7741752, 8408058, 8490966, 8910327, 9733788, 16943190, 28338646, 12648464, 20841568]
PRKCE (Protein kinase C epsilon type) inhibits EGFR [ACSN, HINT, HPRD, Lit-BM-17, PhosphoSite, REACH, Sparser, phosphoELM; PMID 11313945, 11447289, 11940581, 12040186, 12845332, 14585353, 15567848, 16488589, 17496910, 19568798, 19615955, 21386996, 6321473, 8321321, 24658140, 25402006, 10816576, 11185568, 12359306, 1556153, 16793002, 17942932, 18042729, 1860884, 20692258, 21749319, 23205726, 2984676, 2987962, 3379075, 6090944, 23830194, 27016036]
PRKCA (Protein kinase C alpha type) inhibits EGFR [ACSN, BEL-Large-Corpus, CancerCellMap, HINT, HPRD, IntAct, Kinexus, Lit-BM-17, NetPath, PhosphoPoint, PhosphoSite, REACH, SIGNOR, SPIKE, Sparser, Wang, iPTMnet, phosphoELM; PMID 11313945, 11447289, 11940581, 12040186, 12845332, 14585353, 15567848, 16488589, 17496910, 19568798, 19615955, 21386996, 6321473, 8321321, 12878187, 24658140, 25402006, 8375396, 31980649, 15302935, 1860884, 2984676, 2987962, 3379075, 6090944, 7805884, 85012702, 10816576, 15212693, 18759932, 20888375, 22797061]
STAT3 (Signal transducer and activator of transcription 3) acts on EGFR [BioGRID, CancerCellMap, HINT, HPRD, InnateDB, IntAct, Lit-BM-17, NetPath, SPIKE, Sparser, Wang; PMID 18258752, 20145033, 12070153, 12873986, 14966128, 15284024, 15657067, 15950906, 24135280, 24189400, 24658140, 25402006, 14963038, 25241761, 31980649, 35512704, 10358079, 15485908, 21573184, 23956138, 9756944, 20032199, 29560131, 17145710]
PRKCD (Protein kinase C delta type) inhibits EGFR [ACSN, HPRD, HPRD-phos, NetPath, PhosphoPoint, PhosphoSite, REACH, SIGNOR, iPTMnet, phosphoELM; PMID 11313945, 11447289, 11940581, 12040186, 12845332, 14585353, 15567848, 16488589, 17496910, 19568798, 19615955, 21386996, 6321473, 8321321, 2984676, 2987962, 15302935, 1860884, 3379075, 6090944, 85012702, 17956904, 34155348]
PLCG1 (1-phosphatidylinositol 4,5-bisphosphate phosphodiesterase gamma-1) activates EGFR [BioGRID, Cui2007, DOMINO, HINT, HPRD, IntAct, Lit-BM-17, NetPath, SPIKE, Wang; PMID 9207933, 16273093, 14568990, 22973453, 7693694, 9020117, 12601080, 15144186, 1689310, 7682059, 8657103, 8885868, 7993895, 11983899, 12061819, 12803489, 24797263, 9756944, 7805859, 12648464, 16713569]
PTPN11 (Tyrosine-protein phosphatase non-receptor type 11) inhibits EGFR [BioGRID, CancerCellMap, DEPOD, DOMINO, HINT, HPRD, InnateDB, IntAct, Kinexus, Lit-BM-17, NCI-PID, NetPath, SIGNOR, SPIKE, Wang; PMID 7588774, 7673163, 8197172, 12582165, 14560030, 16273093, 16729043, 20473329, 22973453, 28065597, 8959326, 11223155, 12270932, 35512704, 15618223, 9756944, 12577067, 10411909, 9642214]
TGFA (Protransforming growth factor alpha) activates EGFR [CellCall, CellChatDB, CellPhoneDB, CellTalkDB, DLRP, EMBRACE, Fantom5, Guide2Pharma, HINT, HPMR, HPRD, ICELLNET, IntAct, KEGG, KEGG-MEDICUS, Kirouac2010, Lit-BM-17, Ramilowski2015, SIGNOR, SPIKE, STRING, SignaLink3, Sparser, Wang, cellsignal.com, connectomeDB2020, iTALK, scConnect; PMID 12297049, 3018723, 24658140, 25402006, 34846302, 27635238, 28988771, 31980649, 123, 10775655, 8663070, 21722395, 23155381, 34991250, 16585207, 12648464, 17145710, 10209155, 23331499]
CAMK2A (Calcium/calmodulin-dependent protein kinase type II subunit alpha) activates (majority of sources) or inhibits EGFR [HPRD, HPRD-phos, Kinexus, PhosphoPoint, PhosphoSite, SIGNOR, SPIKE, Wang, iPTMnet, phosphoELM; PMID 10347170, 16799092, 17389395, 18669648, 18691976, 20068231, 20166139, 1309762, 15302935, 15901825, 17081983, 1956339, 3138233, 7505275, 7805884, 92065884, 8226933]
PTPN1 (Tyrosine-protein phosphatase non-receptor type 1) inhibits EGFR [BioGRID, DEPOD, DOMINO, HINT, HPRD, InnateDB, IntAct, Lit-BM-17, NCI-PID, NetPath, SIGNOR, SPIKE, Wang; PMID 10889023, 8621392, 9050838, 12424235, 21123182, 7540771, 9355745, 15982634, 24658140, 25402006, 7693694, 11506178, 12573287, 25796184, 31980649, 11900546, 18253097]
ERRFI1 (ERBB receptor feedback inhibitor 1) inhibits EGFR [BioGRID, CancerCellMap, DIP, HINT, HPRD, InnateDB, IntAct, Lit-BM-17, NetPath, SIGNOR, Wang; PMID 18046415, 11843178, 18776048, 23273428, 19815557, 20946980, 24189400, 26280531, 34591642, 35512704, 18271526, 19531499, 23956138, 24797263, 11003669, 20421427]
HBEGF (Proheparin-binding EGF-like growth factor) activates EGFR [BioGRID, CellCall, CellChatDB, CellPhoneDB, CellTalkDB, Cui2007, DLRP, EMBRACE, Fantom5, Guide2Pharma, HPMR, HPRD, ICELLNET, IntAct, KEGG, REACH, Ramilowski2015, SIGNOR, STRING, SignaLink3, Sparser, Wang, cellsignal.com, connectomeDB2020, iTALK, scConnect; PMID 12725245, 12097488, 12621152, 28988771, 9135143, 19373441, 19531065, 22529914, 23888518, 27642633, 28943431, 29274275, 30071291, 14967450, 10209155, 23331499]
PRKCB (Protein kinase C beta type) inhibits EGFR [ACSN, HPRD, Kinexus, NetworKIN, PhosphoSite, phosphoELM; PMID 11313945, 11447289, 11940581, 12040186, 12845332, 14585353, 15567848, 16488589, 17496910, 19568798, 19615955, 21386996, 6321473, 8321321, 17570479, 7805884]
PRKCZ (Protein kinase C zeta type) inhibits EGFR [ACSN, HINT, Lit-BM-17; PMID 11313945, 11447289, 11940581, 12040186, 12845332, 14585353, 15567848, 16488589, 17496910, 19568798, 19615955, 21386996, 6321473, 8321321, 24658140, 25402006]
CAV1 (Caveolin-1) activates or inhibits EGFR [BioGRID, CancerCellMap, HINT, HPRD, InnateDB, IntAct, Lit-BM-17, NetPath, SPIKE, Wang; PMID 10781609, 12388423, 16407214, 19446582, 15273741, 15657067, 16799092, 22411794, 24658140, 25402006, 9374534, 31980649, 19625610, 17145710, 18789131]
MAPK3 (Mitogen-activated protein kinase 3) inhibits (majority of sources) or activates EGFR [HPRD, Kinexus, NetworKIN, PhosphoSite, SIGNOR, Wang, iPTMnet, phosphoELM; PMID 15302935, 15901825, 1651323, 17081983, 17192257, 17570479, 1939237, 2115882, 2543683, 3138233, 91332050, 16785992, 27531070, 34086370, 1651322]
JAK2 (Tyrosine-protein kinase JAK2) activates EGFR [DOMINO, HINT, HPRD, HPRD-phos, InnateDB, Lit-BM-17, PhosphoPoint, PhosphoSite, REACH, SIGNOR, SPIKE, Sparser, Wang, iPTMnet, phosphoELM; PMID 16273093, 15284024, 23838182, 10635327, 16799092, 17016520, 17389395, 18669648, 18691976, 9363897, 15302935, 17081983, 10358079, 10459005]
PRKCG (Protein kinase C gamma type) inhibits EGFR [ACSN, HPRD, PhosphoSite, phosphoELM; PMID 11313945, 11447289, 11940581, 12040186, 12845332, 14585353, 15567848, 16488589, 17496910, 19568798, 19615955, 21386996, 6321473, 8321321]
PRKD1 (Serine/threonine-protein kinase D1) activates EGFR [CancerCellMap, HPRD, PhosphoPoint, REACH, SPIKE, Wang, dbPTM, iPTMnet; PMID 10523301, 2984676, 2987962, 26465157, 15302935, 16083266, 17081983, 17192257, 18220336, 18669648, 18691976, 19369195, 19413330, 3138233]
HSP90AA1 (Heat shock protein HSP 90-alpha) acts on EGFR [BioGRID, CellTalkDB, EMBRACE, Fantom5, HINT, IntAct, Lit-BM-17, Ramilowski2015, connectomeDB2020, iTALK, talklr; PMID 16024644, 18199556, 12471035, 20029029, 24658140, 25402006, 31980649, 35512704, 12006493, 16849543, 23956138, 24189400]
MAPK1 (Mitogen-activated protein kinase 1) inhibits (majority of sources) or activates EGFR [CancerCellMap, Cui2007, HPRD, Kinexus, NetPath, PhosphoPoint, PhosphoSite, SIGNOR, SPIKE, Wang, iPTMnet, phosphoELM; PMID 12556561, 15302935, 15901825, 1651323, 17081983, 17192257, 1939237, 2115882, 2543683, 3138233, 91332050, 1651322]
AREG (Amphiregulin) activates EGFR [CellCall, CellChatDB, CellPhoneDB, CellTalkDB, DLRP, EMBRACE, Fantom5, Guide2Pharma, HPMR, HPRD, ICELLNET, KEGG, KEGG-MEDICUS, Kirouac2010, REACH, Ramilowski2015, SIGNOR, SPIKE, SignaLink3, Sparser, Wang, cellsignal.com, connectomeDB2020, iTALK, scConnect; PMID 10085134, 2466334, 101, 18951974, 22260327, 23762360, 10209155, 20513444, 16713569, 21071413, 23331499]
CBLB (E3 ubiquitin-protein ligase CBL-B) inhibits (majority of sources) or activates EGFR [ACSN, CA1, CancerCellMap, Cui2007, HINT, HPRD, NetPath, SIGNOR, SPIKE, Wang; PMID 10514377, 17635922, 11375397, 10086340, 10542134, 10635327, 15657067, 20308550, 12577067, 19531499, 17145710]
CDK1 (Cyclin-dependent kinase 1) inhibits EGFR [HINT, HPRD, IntAct, Kinexus, Lit-BM-17, PhosphoSite, REACH, SIGNOR, SPIKE, iPTMnet, phosphoELM; PMID 15657067, 24658140, 25402006, 31980649, 15302935, 15901825, 8360196, 18271526, 23956138, 28150246, 17145710]
CALM3 (Calmodulin-3) acts on EGFR [CellTalkDB, Fantom5, HINT, HPRD, InnateDB, IntAct, Lit-BM-17, REACH, iTALK; PMID 19527647, 11853560, 12359306, 14960328, 16799092, 20029029, 24658140, 25402006, 12153558, 23220022]
CTNND1 (Catenin delta-1) activates EGFR [HINT, HPRD, IntAct, Lit-BM-17, SIGNOR, SPIKE, Wang; PMID 15657067, 24658140, 25402006, 9535896, 14996911, 31980649, 24189400, 24797263, 27316454, 17145710]
LYN (Tyrosine-protein kinase Lyn) activates EGFR [HINT, HPRD, InnateDB, IntAct, Lit-BM-17, NCI-PID, REACH, SIGNOR, SPIKE, Sparser, Wang; PMID 16799092, 22973453, 23764002, 23866081, 24658140, 25402006, 31980649, 11160627, 22430206, 17145710]
MAPK14 (Mitogen-activated protein kinase 14) inhibits EGFR [ACSN, BEL-Large-Corpus, HPRD, Lit-BM-17, PhosphoSite, REACH, SIGNOR, SPIKE, iPTMnet, phosphoELM; PMID 11274345, 12738796, 15187187, 18039929, 23397142, 7535770, 17139251, 34714516, 16932740, 19138820]
PTK2 (Focal adhesion kinase 1) acts on EGFR [HINT, HPRD, IntAct, Lit-BM-17, NetPath, REACH, SPIKE; PMID 11359909, 15657067, 20473329, 24658140, 25402006, 10806474, 31980649, 19625610, 21829547, 16713569]
BTC (Probetacellulin) activates EGFR [CellCall, CellChatDB, CellPhoneDB, CellTalkDB, DLRP, Fantom5, Guide2Pharma, HPMR, HPRD, ICELLNET, KEGG, Kirouac2010, REACH, Ramilowski2015, SIGNOR, SignaLink3, Sparser, Wang, cellsignal.com, connectomeDB2020, iTALK, scConnect; PMID 8144591, 9528863, 953, 15163624, 24440602, 10209155, 14967450, 23382875, 23331499]
CALM1 (Calmodulin-1) acts on EGFR [BioGRID, CellTalkDB, Fantom5, HPRD, InnateDB, IntAct, Lit-BM-17, REACH, SPIKE, iTALK; PMID 12359306, 14960328, 12153558, 16799092, 20029029, 24658140, 25402006, 23220022, 17145710]
CDH1 (Cadherin-1) activates EGFR [BioGRID, CellTalkDB, Cellinker, Fantom5, HINT, HPRD, InnateDB, IntAct, Lit-BM-17, Ramilowski2015, STRING, Wang, connectomeDB2020, iTALK; PMID 10969083, 14681060, 17548604, 24658140, 25402006, 25241761, 31980649, 24189400, 25468996]
CSK (Tyrosine-protein kinase CSK) acts on EGFR [ACSN, DOMINO, HINT, IntAct, Lit-BM-17, NetPath, PhosphoPoint, REACH, RLIMS-P, SPIKE; PMID 18829532, 9819392, 16729043, 24658140, 25402006, 31980649, 24797263, 12771140, 19166869]
CALM2 (Calmodulin-2) acts on EGFR [CellTalkDB, Fantom5, HPRD, InnateDB, IntAct, Lit-BM-17, REACH, iTALK; PMID 21115073, 12153558, 16799092, 14960328, 20029029, 24658140, 25402006, 23220022]
CAMK2G (Calcium/calmodulin-dependent protein kinase type II subunit gamma) inhibits EGFR [HPRD, PhosphoPoint, PhosphoSite, SIGNOR, iPTMnet, phosphoELM; PMID 10347170, 1309762, 15302935, 16799092, 3138233, 7505275, 7805884, 92065884]
ERBB4 (Receptor tyrosine-protein kinase erbB-4) acts on EGFR [HINT, HPRD, IntAct, Lit-BM-17, NetworKIN, SPIKE; PMID 10572067, 25140053, 25315821, 35512704, 17570479, 23153581, 12648464, 17145710]
EREG (Proepiregulin) activates EGFR [BioGRID, CellCall, CellChatDB, CellPhoneDB, CellTalkDB, DLRP, Fantom5, Guide2Pharma, HINT, HPMR, HPRD, ICELLNET, IntAct, KEGG, KEGG-MEDICUS, Ramilowski2015, SIGNOR, STRING, Wang, cellsignal.com, connectomeDB2020, iTALK, scConnect; PMID 8626392, 9419975, 36202915, 28988771, 35140400, 36781849, 942, 20513444]
MET (Hepatocyte growth factor receptor) acts on EGFR [BioGRID, Cellinker, HINT, HPRD, IntAct; PMID 21918175, 24362532, 28004613, 28536399, 20624308, 23866081, 26551075, 10722725]
PTPN6 (Tyrosine-protein phosphatase non-receptor type 6) inhibits (majority of sources) or activates EGFR [CancerCellMap, Cellinker, DEPOD, HINT, HPRD, HPRD-phos, NetPath, SIGNOR, SPIKE, Wang; PMID 7518460, 7673163, 9733788, 9038217, 22973453, 25187647, 28065597, 9287352]
FOS (Protein c-Fos) acts on EGFR [ACSN, BioGRID; PMID 11274345, 12738796, 16393692, 17439715, 18039929, 8545107, 31444232]
PLCG2 (1-phosphatidylinositol 4,5-bisphosphate phosphodiesterase gamma-2) activates EGFR [DOMINO, HINT, IntAct, Lit-BM-17, SPIKE, Wang; PMID 16273093, 22973453, 24658140, 25402006, 25241761, 31980649, 35512704]
RASA1 (Ras GTPase-activating protein 1) activates EGFR [CancerCellMap, DOMINO, HINT, HPRD, Lit-BM-17, NetPath, SIGNOR, SPIKE, Wang; PMID 1633149, 1850098, 16273093, 1385407, 2176151, 22973453, 8647858]
VAV2 (Guanine nucleotide exchange factor VAV2) activates EGFR [HINT, HPRD, NetPath, SIGNOR, SPIKE, Wang; PMID 12454019, 19531499, 22973453, 10618391, 10938113, 11516622, 12577067]
AP2M1 (AP-2 complex subunit mu) inhibits EGFR [IntAct, Lit-BM-17, SIGNOR; PMID 20029029, 31980649, 23956138, 24189400, 24797263, 19351721]
BLK (Tyrosine-protein kinase Blk) activates EGFR [DOMINO, HINT, IntAct, Lit-BM-17, NCI-PID, PhosphoPoint, SPIKE, Wang; PMID 16273093, 22973453, 24658140, 25402006, 31980649, 11160627]
FRK (Tyrosine-protein kinase FRK) inhibits EGFR [HINT, Lit-BM-17, REACH, RLIMS-P, SIGNOR, Sparser; PMID 24658140, 25402006, 25594057, 29348886, 33233470, 23318459]
JUP (Junction plakoglobin) activates EGFR [HINT, IntAct, Lit-BM-17, Wang; PMID 14517306, 24658140, 25402006, 9535896, 31980649, 24797263]
PDCD6IP (Programmed cell death 6-interacting protein) inhibits EGFR [HINT, HPRD, IntAct, Lit-BM-17, SPIKE, Wang; PMID 15557335, 24658140, 25402006, 31980649, 12771190, 15456872]
PTK6 (Protein-tyrosine kinase 6) acts on EGFR [BioGRID, CancerCellMap, DOMINO, HINT, HPRD, Lit-BM-17, NetPath, PhosphoPoint, REACH, RLIMS-P, SPIKE, Sparser, Wang, iPTMnet; PMID 8940083, 11114724, 16273093, 22973453, 22231447, 30926642]
PTPN12 (Tyrosine-protein phosphatase non-receptor type 12) acts on EGFR [HINT, IntAct, Lit-BM-17, Reactome; PMID 20029029, 21376233, 24658140, 25402006, 28065597, 31980649]
PTPN2 (Tyrosine-protein phosphatase non-receptor type 2) inhibits EGFR [BioGRID, DEPOD, HPRD, NCI-PID, SIGNOR, Wang; PMID 11514572, 10488121, 11479308, 9488479, 15588985, 15592458]
YES1 (Tyrosine-protein kinase Yes) activates EGFR [HINT, NCI-PID, REACH, SPIKE, Wang; PMID 15657067, 22973453, 23866081, 11160627, 22430206, 17145710]
AKT1 (RAC-alpha serine/threonine-protein kinase) acts on EGFR [HINT, IntAct, Lit-BM-17, NetPath, PhosphoSite, iPTMnet; PMID 24658140, 25402006, 31980649, 35512704, 18662999]
ARRB2 (Beta-arrestin-2) acts on EGFR [HINT, IntAct, Lit-BM-17, REACH; PMID 24658140, 25402006, 31980649, 35512704, 19254952]
CASP3 (Caspase-3) acts on EGFR [ACSN, InnateDB; PMID 16455648, 17613518, 19900451, 9390557, 11226410]
CBLC (E3 ubiquitin-protein ligase CBL-C) inhibits EGFR [ACSN, CancerCellMap, HINT, HPRD, Lit-BM-17, NetPath, SIGNOR, SPIKE, Wang; PMID 10514377, 17635922, 10362357, 22888118, 12226085]
CTNNA1 (Catenin alpha-1) activates EGFR [IntAct, Lit-BM-17, SPIKE, Wang; PMID 25241761, 35512704, 15657067, 24189400, 17145710]
HCK (Tyrosine-protein kinase HCK) activates EGFR [HINT, IntAct, Lit-BM-17, NCI-PID, Wang; PMID 24658140, 25402006, 23397142, 31980649, 11160627]
HDAC6 (Protein deacetylase HDAC6) activates EGFR [BioGRID, HINT, IntAct, Lit-BM-17, Wang; PMID 20133936, 20029029, 24658140, 25402006, 31980649]
HSPB1 (Heat shock protein beta-1) acts on EGFR [IntAct, Lit-BM-17, REACH, SPIKE; PMID 23397142, 15657067, 24189400, 28646091, 17145710]
MAPK11 (Mitogen-activated protein kinase 11) inhibits EGFR [ACSN, HPRD, PhosphoSite, SIGNOR, iPTMnet, phosphoELM; PMID 11274345, 12738796, 15187187, 18039929, 16932740]
NRG1 (Pro-neuregulin-1, membrane-bound isoform) acts on EGFR [BioGRID, CellTalkDB, Cellinker, HINT, Lit-BM-17; PMID 7730382, 32251632, 30813222, 24658140, 25402006]
PPP2CA (Serine/threonine-protein phosphatase 2A catalytic subunit alpha isoform) activates EGFR [ACSN, Wang; PMID 10995457, 16680151, 18039929, 18042541, 18588945]
PTEN (Phosphatidylinositol 3,4,5-trisphosphate 3-phosphatase and dual-specificity protein phosphatase PTEN) inhibits EGFR [ACSN, Wang; PMID 10648629, 12040186, 15584861, 16288286, 17218262]
SHC4 (SHC-transforming protein 4) acts on EGFR [HINT, IntAct, Lit-BM-17, REACH, RLIMS-P, Sparser; PMID 22973453, 24430869, 24658140, 25402006, 31980649]
TGFB1 (Transforming growth factor beta-1 proprotein) activates EGFR [CellTalkDB, REACH, Sparser, Wang; PMID 32103204, 19132220, 19365582, 20953304, 28943431]
TNK2 (Activated CDC42 kinase 1) acts on EGFR [BioGRID, HPRD, NetPath, PhosphoPoint, SPIKE; PMID 20359967, 8497321, 8647288, 17182860, 17145710]
ABL2 (Tyrosine-protein kinase ABL2) acts on EGFR [DOMINO, HINT, IntAct, Lit-BM-17, PhosphoPoint, SPIKE; PMID 16273093, 24658140, 25402006, 31980649]
ANXA1 (Annexin A1) acts on EGFR [CellTalkDB, Cellinker, EMBRACE, Fantom5, HINT, HPRD, IntAct, Lit-BM-17, REACH, Ramilowski2015, SPIKE, STRING, connectomeDB2020, iTALK; PMID 15581623, 20029029, 31980649, 24189400]
AR (Androgen receptor) activates EGFR [CancerCellMap, Cellinker, HPRD, KEGG, NetPath, Sparser; PMID 12534934, 15288768, 18358509, 31601007]
AXL (Tyrosine-protein kinase receptor UFO) activates EGFR [Cellinker, HINT, Lit-BM-17, REACH, SIGNOR; PMID 23045285, 25873175, 27775700, 28049763]
DCN (Decorin) inhibits EGFR [BioGRID, CellTalkDB, Cellinker, EMBRACE, Fantom5, HINT, HPRD, ICELLNET, KEGG, Lit-BM-17, Ramilowski2015, STRING, Wang, connectomeDB2020, iTALK; PMID 12105206, 9988678, 12105207, 23350913]
EPS15 (Epidermal growth factor receptor substrate 15) activates or inhibits EGFR [HPRD, NetPath, SIGNOR, SPIKE, Wang; PMID 10953014, 9049247, 15383614, 17145710]
FGR (Tyrosine-protein kinase Fgr) activates EGFR [HINT, IntAct, Lit-BM-17, NCI-PID, Wang; PMID 24658140, 25402006, 31980649, 11160627]
PTK2B (Protein-tyrosine kinase 2-beta) activates EGFR [CA1, Cui2007, HPRD, InnateDB, SPIKE, Wang; PMID 11274221, 10777553, 14963038, 16713569]
PTPRJ (Receptor-type tyrosine-protein phosphatase eta) activates EGFR [DEPOD, HINT, HPRD, Lit-BM-17, REACH, SIGNOR, SPIKE; PMID 19836242, 9115287, 19167335, 32201537]
PTPRS (Receptor-type tyrosine-protein phosphatase S) inhibits EGFR [DEPOD, HPRD, REACH, SIGNOR; PMID 10435588, 15522239, 29915291, 12018405]
S100A4 (Protein S100-A4) acts on EGFR [CellTalkDB, Cellinker, HINT, IntAct, Lit-BM-17; PMID 30083275, 24658140, 25402006, 31980649]
SNX9 (Sorting nexin-9) activates EGFR [HINT, Lit-BM-17, SignaLink3; PMID 24658140, 25402006, 16316319, 23331499]
SOCS6 (Suppressor of cytokine signaling 6) acts on EGFR [HINT, Lit-BM-17, REACH; PMID 22973453, 24658140, 25402006, 28751715]
SPRY2 (Protein sprouty homolog 2) acts on EGFR [ACSN; PMID 11447289, 11997436, 15173823, 17496910]
USP8 (Ubiquitin carboxyl-terminal hydrolase 8) activates or inhibits EGFR [BioGRID, KEGG, SIGNOR, Wang; PMID 16120644, 25853104, 16520378, 20736164]
ACP1 (Low molecular weight phosphotyrosine protein phosphatase) acts on EGFR [DEPOD; PMID 2787757, 7532092, 9784386]
ANG (Angiogenin) acts on EGFR [CellTalkDB, ICELLNET, REACH, Sparser; PMID 30449278, 29606349, 19254952]
EPGN (Epigen) activates EGFR [CellChatDB, CellPhoneDB, CellTalkDB, EMBRACE, Fantom5, Guide2Pharma, HINT, ICELLNET, IntAct, Ramilowski2015, SIGNOR, connectomeDB2020, iTALK, scConnect; PMID 27298358, 28988771, 20513444]
EPHA2 (Ephrin type-A receptor 2) acts on EGFR [Cellinker, HPRD, SPIKE; PMID 23045285, 15657067, 17145710]
ITGB4 (Integrin beta-4) acts on EGFR [Cellinker, InnateDB, NetPath; PMID 23045285, 19940114, 11684709]
LRIG1 (Leucine-rich repeats and immunoglobulin-like domains protein 1) inhibits EGFR [BioGRID, CellTalkDB, HINT, IntAct, SIGNOR, Wang; PMID 18542056, 15282549, 15345710]
MAP4K1 (Mitogen-activated protein kinase kinase kinase kinase 1) acts on EGFR [HINT, HPRD, Lit-BM-17, PhosphoPoint; PMID 24658140, 25402006, 9346925]
PAK1 (Serine/threonine-protein kinase PAK 1) acts on EGFR [HINT, HPRD, Lit-BM-17, NetPath, PhosphoPoint; PMID 12522133, 24658140, 25402006]
PTPRA (Receptor-type tyrosine-protein phosphatase alpha) acts on EGFR [IntAct, Kinexus; PMID 28065597, 31980649, 15618223]
SOCS5 (Suppressor of cytokine signaling 5) inhibits EGFR [BioGRID, HINT, HPRD, InnateDB, SIGNOR; PMID 15590694, 22973453, 15695332]
SPINK1 (Serine protease inhibitor Kazal-type 1) acts on EGFR [CellTalkDB, Cellinker, EMBRACE, Fantom5, ICELLNET, REACH, Ramilowski2015, STRING, connectomeDB2020, iTALK; PMID 21368222, 33916984, 30333494]
ANXA2 (Annexin A2) acts on EGFR [Cellinker, REACH; PMID 26438086, 25321192]
AURKA (Aurora kinase A) activates EGFR [IntAct, Lit-BM-17, REACH, RLIMS-P, SIGNOR, Sparser; PMID 23520446, 35512704]
BCL2 (Apoptosis regulator Bcl-2) acts on EGFR [ACSN; PMID 12040186, 8929532]
CDCP1 (CUB domain-containing protein 1) acts on EGFR [Cellinker, REACH; PMID 23045285, 27495374]
DUSP3 (Dual specificity protein phosphatase 3) inhibits EGFR [DEPOD, SIGNOR; PMID 1281549, 21262974]
ELF3 (ETS-related transcription factor Elf-3) acts on EGFR [CancerCellMap, HPRD, REACH; PMID 1651322, 1651323]
FN1 (Fibronectin) acts on EGFR [Lit-BM-17, REACH; PMID 20029029, 19948216]
GRK2 (G protein-coupled receptor kinase 2) acts on EGFR [HPRD, NetPath, PhosphoPoint, SPIKE; PMID 15620700, 18463167]
GSTP1 (Glutathione S-transferase P) activates EGFR [CellTalkDB, HINT, Wang; PMID 26429914, 19254954]
HGF (Hepatocyte growth factor) activates EGFR [REACH, Sparser, Wang; PMID 23438512, 23794705]
ICAM1 (Intercellular adhesion molecule 1) activates EGFR [CellTalkDB, Cellinker, EMBRACE, Fantom5, HPRD, InnateDB, Ramilowski2015, SPIKE, Wang, iTALK; PMID 16799092, 17145710]
IGF1R (Insulin-like growth factor 1 receptor) acts on EGFR [BioGRID, Cellinker; PMID 17047074, 15253384]
IRS1 (Insulin receptor substrate 1) acts on EGFR [DOMINO, REACH, SPIKE; PMID 16273093, 18687633]
JAK1 (Tyrosine-protein kinase JAK1) acts on EGFR [Cellinker, Cui2007, InnateDB; PMID 23045285, 15284024]
LRIG2 (Leucine-rich repeats and immunoglobulin-like domains protein 2) acts on EGFR [CellTalkDB, REACH; PMID 25353163, 29358688]
NRG3 (Pro-neuregulin-3, membrane-bound isoform) activates EGFR [SignaLink3; PMID 23331499, 9772300]
NTS (Neurotensin/neuromedin N) activates EGFR [REACH, Sparser, Wang; PMID 25644759, 29184126]
PRKACA (cAMP-dependent protein kinase catalytic subunit alpha) acts on EGFR [BioGRID, HPRD, PhosphoPoint; PMID 12589790, 9050991]
PTPRK (Receptor-type tyrosine-protein phosphatase kappa) inhibits EGFR [DEPOD, REACH, SIGNOR, Wang; PMID 16263724, 19236842]
RARA (Retinoic acid receptor alpha) activates EGFR [SignaLink3; PMID 11788593, 23331499]
RIN1 (Ras and Rab interactor 1) activates EGFR [HINT, SIGNOR; PMID 12783862, 17403676]
SCAMP3 (Secretory carrier-associated membrane protein 3) inhibits EGFR [HPRD, MPPI, SIGNOR, Wang; PMID 15144186, 9658162]
SH3KBP1 (SH3 domain-containing kinase-binding protein 1) activates EGFR [HINT, IntAct, SPIKE, Wang; PMID 11894095, 12177062]
SMURF2 (E3 ubiquitin-protein ligase SMURF2) inhibits EGFR [HINT, Wang; PMID 21750651, 32669362]
TPBG (Trophoblast glycoprotein) activates EGFR [SignaLink3; PMID 15282549, 23331499]
UBE2D1 (Ubiquitin-conjugating enzyme E2 D1) activates EGFR [ACSN, Wang; PMID 10514377, 17635922]
UBE2D2 (Ubiquitin-conjugating enzyme E2 D2) activates EGFR [ACSN, Wang; PMID 10514377, 17635922]
UBE2D3 (Ubiquitin-conjugating enzyme E2 D3) activates EGFR [ACSN, Wang; PMID 10514377, 17635922]
AKT2 (RAC-beta serine/threonine-protein kinase) acts on EGFR [PhosphoSite; PMID 21487020]
AMH (Anti-Muellerian hormone) acts on EGFR [CellTalkDB, Cellinker, Fantom5, HPRD, Ramilowski2015, connectomeDB2020, iTALK; PMID 8596488]
ARF4 (ADP-ribosylation factor 4) acts on EGFR [CancerCellMap, CellTalkDB, HPRD, Lit-BM-17, NetPath, SPIKE; PMID 12446727]
BCAN (Brevican core protein) acts on EGFR [CellTalkDB, EMBRACE, Fantom5, STRING, iTALK; PMID 32196115]
CAMP (Cathelicidin antimicrobial peptide) activates EGFR [CellTalkDB, EMBRACE, Fantom5, STRING, Wang, iTALK; PMID 26527065]
CCN2 (CCN family member 2) acts on EGFR [CellTalkDB; PMID 23929714]
CDC25A (M-phase inducer phosphatase 1) acts on EGFR [DEPOD, HPRD; PMID 11912208]
CEACAM1 (Cell adhesion molecule CEACAM1) acts on EGFR [CellTalkDB, HPRD; PMID 15467833]
CEACAM6 (Cell adhesion molecule CEACAM6) acts on EGFR [CellTalkDB; PMID 28892050]
CGRRF1 (Cell growth regulator with RING finger domain protein 1) inhibits EGFR [SIGNOR; PMID 31801577]
CHKA (Choline kinase alpha) activates EGFR [SIGNOR; PMID 21822308]
CMTM8 (CKLF-like MARVEL transmembrane domain-containing protein 8) activates EGFR [HPRD, SPIKE, Wang; PMID 16263120]
CNTF (Ciliary neurotrophic factor) acts on EGFR [CellCall, CellTalkDB; PMID 32103204]
CTNNB1 (Catenin beta-1) activates EGFR [HPRD, Wang; PMID 9233779]
CUL2+ELOB+ELOC+RBX1+VHL complex inhibits EGFR [SIGNOR; PMID 15590694]
EDN1 (Endothelin-1) activates EGFR [RLIMS-P, Wang; PMID 22747786]
EFEMP1 (EGF-containing fibulin-like extracellular matrix protein 1) acts on EGFR [CellTalkDB, Cellinker, EMBRACE, Fantom5, ICELLNET, Ramilowski2015, STRING, connectomeDB2020, iTALK; PMID 19804359]
EGR1 (Early growth response protein 1) activates EGFR [SPIKE; PMID 11830539]
EPN1 (Epsin-1) inhibits EGFR [BioGRID, SIGNOR, Wang; PMID 19054389]
FAS (Tumor necrosis factor receptor superfamily member 6) activates EGFR [Cui2007, HPRD, Wang; PMID 12586732]
FGF1 (Fibroblast growth factor 1) activates EGFR [CellCall, CellTalkDB, EMBRACE, Fantom5, STRING, Wang, iTALK; PMID 32196115]
FGF13 (Fibroblast growth factor 13) activates EGFR [CellTalkDB, EMBRACE, Fantom5, STRING, Wang, iTALK; PMID 32196115]
FGL1 (Fibrinogen-like protein 1) acts on EGFR [CellTalkDB, Cellinker, Fantom5, Ramilowski2015, connectomeDB2020, iTALK, talklr; PMID 24768768]
FLT1 (Vascular endothelial growth factor receptor 1) acts on EGFR [Cellinker; PMID 31717527]
FYN (Tyrosine-protein kinase Fyn) activates EGFR [NCI-PID, Wang; PMID 11160627]
GALNT8 (Probable polypeptide N-acetylgalactosaminyltransferase 8) inhibits EGFR [SIGNOR; PMID 35220009]
GNAI2 (Guanine nucleotide-binding protein G(i) subunit alpha-2) acts on EGFR [CellTalkDB, EMBRACE, Fantom5, HPRD, Ramilowski2015, connectomeDB2020, iTALK; PMID 11286993]
GPER1 (G protein-coupled estrogen receptor 1) activates EGFR [SIGNOR; PMID 11897506]
GRN (Progranulin) acts on EGFR [CellTalkDB; PMID 32103204]
GRP (Gastrin-releasing peptide) activates EGFR [REACH, Wang; PMID 21712056]
IGFBP3 (Insulin-like growth factor-binding protein 3) activates EGFR [Lit-BM-17, Wang; PMID 23178489]
ITCH (E3 ubiquitin-protein ligase Itchy homolog) inhibits EGFR [SIGNOR, Wang; PMID 12226085]
ITGB1 (Integrin beta-1) activates EGFR [BioGRID, Wang; PMID 31641961]
JUNB (Transcription factor JunB) activates EGFR [SPIKE; PMID 12791272]

Intercellular roles and location: adhesion, cell adhesion, cell surface, extracellular, intracellular, ligand regulator, matrix adhesion, plasma membrane, plasma membrane transmembrane, receptor, secreted, transmembrane, transmembrane predicted
SIGNOR pathways: Acute Myeloid Leukemia; COVID-19 Causal Network; EGFR Signaling; GPCR_CRC; GPCR_HCC; Glioblastoma Multiforme; Hepatocellular Tumor; Non-small-cell lung cancer (NSCLC); Noonan syndrome; Pancreatic ductal adenocarcinoma (PDA); SARS-CoV MAPK PERTURBATION
NetPath pathways: Advanced glycation end-products (AGE/RAGE); Alpha6 Beta4 Integrin; Androgen receptor (AR); Epidermal growth factor receptor (EGFR); Follicle-stimulating hormone (FSH); Gastrin; Leptin; Prolactin; Receptor activator of nuclear factor kappa-B ligand (RANKL); Tumor necrosis factor (TNF) alpha
SignaLink pathways: JAK/STAT; Receptor tyrosine kinase